A biochemical reaction

## Equation
5-Hydroxyferuloyl-CoA + NADPH + H+ <=> 5-Hydroxyconiferaldehyde + CoA + NADP+

## Compounds
  NADPH (C00005, C21H30N7O17P3)
  NADP+ (C00006, C21H29N7O17P3)
  CoA (C00010, C21H36N7O16P3S)
  H+ (C00080, H)
  5-Hydroxyferuloyl-CoA (C12203, C31H44N7O20P3S)
  5-Hydroxyconiferaldehyde (C12204, C10H10O4)

## Substrate-product pairs
  NADPH / NADP+ (RC00001)
  CoA / 5-Hydroxyferuloyl-CoA (RC00004)
  5-Hydroxyferuloyl-CoA / 5-Hydroxyconiferaldehyde (RC00566)

## Pathways
  Phenylpropanoid biosynthesis (map00940)
  Metabolic pathways (map01100)
  Biosynthesis of secondary metabolites (map01110)

This reaction is cinnamaldehyde:NADP+ oxidoreductase (CoA-cinnamoylating).
KEGG reaction R06569

## Enzymes
  cinnamoyl-CoA reductase (EC 1.2.1.44)

## Orthologs
  cinnamoyl-CoA reductase (CCR, K09753): Arabidopsis CCR1, AT1G51410, CCR2, AT5G19440

## Comment
  cinnamoyl-CoA reductase
